A human signalling or metabolic network element (an asterisk marks a variant)

[Definition]
(ATM,ATR) -> TADA3 -> EP300 -> TP53 => CDKN1A -| (CCND+CDK4/6) -> RB1 // E2F

[Steps]
1) (ATM,ATR) activates TADA3.
2) TADA3 activates EP300.
3) EP300 activates TP53.
4) TP53 induces expression of CDKN1A.
5) CDKN1A inhibits (CCND+CDK4/6) ((CCND1, CCND2, CCND3)+(CDK4, CDK6)).
6) (CCND+CDK4/6) acts upstream of RB1.
7) RB1 has lost its interaction with E2F (E2F1, E2F2, E2F3).

[Genes]
ATM; ATM serine/threonine kinase (GeneID 472)
ATR; ATR serine/threonine kinase (GeneID 545)
TADA3; transcriptional adaptor 3 (GeneID 10474)
EP300; E1A binding protein p300 (GeneID 2033)
TP53; tumor protein p53 (GeneID 7157)
CDKN1A; cyclin dependent kinase inhibitor 1A (GeneID 1026)
CCND1; cyclin D1 (GeneID 595)
CCND2; cyclin D2 (GeneID 894)
CCND3; cyclin D3 (GeneID 896)
CDK4; cyclin dependent kinase 4 (GeneID 1019)
CDK6; cyclin dependent kinase 6 (GeneID 1021)
RB1; RB transcriptional corepressor 1 (GeneID 5925)
E2F1; E2F transcription factor 1 (GeneID 1869)
E2F2; E2F transcription factor 2 (GeneID 1870)
E2F3; E2F transcription factor 3 (GeneID 1871)

This network is p300-p21-Cell cycle G1/S.
KEGG network element N00347, Homo sapiens
Type: Reference

[Network maps]
Human papillomavirus (HPV) (nt06166)

[Pathways]
Cell cycle (hsa04110)

[References]
Vuong L et al. Expression and role of p53 in the retina. Invest Ophthalmol Vis Sci 53:1362-71 (2012) doi:10.1167/iovs.11-8909
Chand V et al. Tale of a multifaceted co-activator, hADA3: from embryogenesis to cancer and beyond. Open Biol 6:160153 (2016) doi:10.1098/rsob.160153
Nag A et al. An essential role of human Ada3 in p53 acetylation. J Biol Chem 282:8812-20 (2007) doi:10.1074/jbc.M610443200
Wong PP et al. p300 alters keratinocyte cell growth and differentiation through regulation of p21(Waf1/CIP1). PLoS One 5:e8369 (2010) doi:10.1371/journal.pone.0008369
